Glycolysis in Mycobacterium tuberculosis (strain ATCC 25177 / H37Ra)

Class: Carbohydrate degradation

Sub-pathway: D-glyceraldehyde 3-phosphate and glycerone phosphate from D-glucose
Step 2 of 4: Glucose-6-phosphate isomerase, gene pgi (MRA_0953), UniProt A5U0Y6, EC 5.3.1.9
  alpha-D-glucose 6-phosphate = beta-D-fructose 6-phosphate [RHEA:11816]
  Location: Cytoplasm
  Function: Catalyzes the reversible isomerization of glucose-6-phosphate to fructose-6-phosphate.
  Evidence for the pathway: by sequence model

Sub-pathway: D-glyceraldehyde 3-phosphate from glycerone phosphate
Step 1 of 1: Triosephosphate isomerase, gene tpiA (MRA_1446), UniProt A5U2E0, EC 5.3.1.1
  D-glyceraldehyde 3-phosphate = dihydroxyacetone phosphate [RHEA:18585]
  Location: Cytoplasm
  Evidence for the pathway: by sequence model

Sub-pathway: pyruvate from D-glyceraldehyde 3-phosphate
Step 2 of 5: Phosphoglycerate kinase, gene pgk (MRA_1445), UniProt A5U2D9, EC 2.7.2.3
  (2R)-3-phosphoglycerate + ATP = (2R)-3-phospho-glyceroyl phosphate + ADP [RHEA:14801]
  Location: Cytoplasm
  Evidence for the pathway: by sequence model
Step 3 of 5: 2,3-bisphosphoglycerate-dependent phosphoglycerate mutase, gene gpmA (MRA_0496), UniProt A5TZL7, EC 5.4.2.11
  (2R)-2-phosphoglycerate = (2R)-3-phosphoglycerate [RHEA:15901]
  Evidence for the pathway: by sequence model
Step 4 of 5: Enolase, gene eno (MRA_1031), UniProt A5U166, EC 4.2.1.11
  (2R)-2-phosphoglycerate = phosphoenolpyruvate + H2O [RHEA:10164]
  Cofactors: Mg(2+)
  Location: Cytoplasm. Secreted. Cell surface
  Function: Catalyzes the reversible conversion of 2-phosphoglycerate (2-PG) into phosphoenolpyruvate (PEP). It is essential for the degradation of carbohydrates via glycolysis.
  Evidence for the pathway: by sequence model
